# Ubiquitous AP-1 Adaptor complex, sigma1c variant
Organism: Homo sapiens
Complex Portal accession: CPX-5049
Also called: AP-1 complex; AP-1A complex; AP-1 complex, sigma1c variant; Adaptor protein complex 1
Assembly: Heterotetramer

Adaptor complex that orchestrates the formation of membrane coats that mediate cargo selection and vesicle budding, for example by linking clathrin to the membrane surface of trans-Golgi network vesicles. Also recruits proteins involved in downstream vesicle functions such as motility, vesicle tethering and fusion with the target organelle. Required for the biogenesis of specialised organelles of the endosomal-lysosomal system, such as melanosomes and platelet dense granules. Once RAB32 (Q13637) and RAB38 (P57729) are activated by BLOC-3 (CPX-5043), they interact with AP-3 (CPX-5051 and CPX-5052), AP-1 and BLOC-2 (CPX-5044) complexes which function as adaptor complexes on early/recycling endosome tubules, where cargoes are loaded into vesicles or transport intermediates and transported to nascent melanosomes and platelet dense granules. Phe4Cys and Arg33Trp mutations in AP1S3 are related to pustular psoriasis.

Properties: Member of the adaptor protein (AP) complex family, which includes AP-1, AP-2, AP-3, AP-4 and AP-5 complex. All AP complexes are made of four different types of adaptin chains: one small sigma chain; one medium mu chain; and two large chains, a beta and gamma in AP-1, alpha in AP-2, delta in AP-3, epsilon in AP-4 and zeta in AP-5. AP complexes also share similar structure, constituted of an 90 x 70 x 70 A globular core or head flanked by two approximately 30 A globular appendages or ears. The stalk or hinge that joins the head to the ears is thought to be flexible because the disposition of the ears with respect to the head can vary.

Gene Ontology: lysosomal membrane (GO:0005765); vesicle-mediated transport (GO:0016192); AP-1 adaptor complex (GO:0030121); trans-Golgi network membrane (GO:0032588); clathrin binding (GO:0030276); early endosome (GO:0005769); platelet dense granule organization (GO:0060155); melanosome assembly (GO:1903232); cargo adaptor activity (GO:0140312)

Components:
AP1G1 (AP-1 complex subunit gamma-1, UniProt O43747), 1 copy
AP1B1 (AP-1 complex subunit beta-1, UniProt Q10567), 1 copy
AP1S3 (AP-1 complex subunit sigma-3, UniProt Q96PC3), 1 copy
AP1M1 (AP-1 complex subunit mu-1, UniProt Q9BXS5), 1 copy

Disease: Generalized pustular psoriasis [MONDO:0013626]: Generalized pustular psoriasis is a severe inflammatory skin disease that can be life-threatening and that is characterized by recurrent episodes of high fever, fatigue, episodic erythematous cutaneous eruptions with sterile cutaneous pustules formation on various parts of the body, and neutrophil leukocytosis.
Reactome: R-HSA-167717, R-HSA-2130687, R-HSA-432702, R-HSA-350811
Evidence: biological system reconstruction evidence based on inference from background scientific knowledge used in manual assertion (ECO:0005547)
References: PMID 24791904, PMID 25387275, PMID 23247405, PMID 10611976